4-benzyl-2-methyl-1,2,4-thiadiazolidine-3,5-dione
organism not stated, Comparative Toxicogenomics Database, MeSH C494356

4-benzyl-2-methyl-1,2,4-thiadiazolidine-3,5-dione results in decreased activity of protein:
- GSK3B (PMID 15950778)
